Cholesterol biosynthesis in Caenorhabditis elegans

Class: Steroid biosynthesis

Member: Delta(24)-sterol reductase homolog dhcr-24, gene dhcr-24, UniProt O17397, EC 1.3.1.72
  cholesterol + NADP(+) = desmosterol + NADPH + H(+) [RHEA:36391]
  lanosterol + NADPH + H(+) => 24,25-dihydrolanosterol + NADP(+) [RHEA:33919]
  zymosterol + NADPH + H(+) => 5alpha-cholest-8-en-3beta-ol + NADP(+) [RHEA:36399]
  Cofactors: FAD
  Location: Endoplasmic reticulum membrane; Single-pass membrane protein. Golgi apparatus membrane; Single-pass membrane protein
  Function: Catalyzes the reduction of the delta-24 double bond of sterol intermediates during cholesterol biosynthesis.
  Evidence for the pathway: by similarity
